Organism: Homo sapiens
Location: Membrane; Multi-pass membrane protein
General function: Involved in transporter activity
Specific function: Transports pantothenate, biotin and lipoate in the presence of sodium.
Domains: SSF (PF00474)

Associated metabolites
Sodium; Biotin (PMID 16749865, 17038304, 17135299, 17374649); (S)-Lipoic acid (PMID 10334869, 11955628, 12214555)

Pathways
Vitamin digestion and absorption (map04977)

Gene Ontology
Biological process: pantothenate transmembrane transport; biotin transport; biotin metabolic process; pantothenate metabolic process
Cellular component: brush border membrane; vesicle membrane; integral to plasma membrane
Component: membrane; cell part
Function: transporter activity
Molecular function: sodium-dependent multivitamin transmembrane transporter activity
Process: establishment of localization; transmembrane transport; transport

References
PMID 14702039, PMID 15815621, PMID 15489334, PMID 10329687, PMID 10334869

Protein: Sodium-dependent multivitamin transporter (gene SLC5A6, UniProt Q9Y289, HMDBP02621, locus 2p23); also called Na(+)-dependent multivitamin transporter, Solute carrier family 5 member 6